Dsp (MGI:MGI:109611)
Organism: Mus musculus
Type: Gene Ontology causal activity model

Annotated activities:
- Dsp acts causally upstream of or within adherens junction organization [PMID 11781569]
- Dsp acts causally upstream of or within intermediate filament cytoskeleton organization (occurs in mouse) [PMID 9864371]
- Dsp acts causally upstream of or within cell-cell adhesion [PMID 11781569]
- Dsp acts causally upstream of or within desmosome organization (occurs in mouse) [PMID 9864371]
- Dsp acts causally upstream of or within epithelial cell-cell adhesion [PMID 27892606]
- Dsp acts causally upstream of or within skin development [PMID 11781569]
Other statements:
- Dsp (located in basolateral plasma membrane (part of hepatocyte)) [PMID 12951053]
- Dsp (located in cell-cell junction (part of epiblast)) [PMID 9864371]
- Dsp (located in cell-cell junction (part of mouse)) [PMID 9864371]
- Dsp (located in cell-cell junction (part of parietal endoderm)) [PMID 9864371]
- Dsp (located in cell-cell junction (part of trophectoderm)) [PMID 9864371]
- Dsp (located in cell-cell junction) [PMID 19001636]
- Dsp (located in desmosome (part of keratinocyte)) [PMID 18496566]
- Dsp (located in desmosome (part of trophectodermal cell; part of trophectoderm)) [PMID 16418220]
- Dsp (located in desmosome) [PMID 14673151]
- Dsp (located in intercalated disc (part of heart; part of cardiac muscle cell)) [PMID 17535849]